SynGO synapse annotation of Scn8a
GO-CAM causal activity model. Organism: Rattus norvegicus.
Rationale: Nav1.6 sodium channel located in the presynaptic membrane 6/3/2018 Pim - Based on the known transmembrane topology of the protein, the "integral component of ... membrane" term was chosen.. Experimental description: p.5617: Vibratome sections of cerebral cortex and cerebellum were cut from a female rat brain
Gene products: Scn8a

Annotated activities:
1. activity of Scn8a [electron microscopy, immunodetection assay: PMID 10779552]
   occurs in: presynaptic active zone membrane (part of parallel fiber to Purkinje cell synapse) [PMID 10779552]
2. activity of Scn8a [electron microscopy, immunodetection assay: PMID 10779552]
   occurs in: presynaptic active zone membrane (part of glutamatergic synapse (part of neocortex)) [PMID 10779552]